Reaction: CTP:farnesyl-phosphate phosphotransferase
KEGG reaction R09850

Equation
trans,trans-Farnesyl phosphate + CTP <=> trans,trans-Farnesyl diphosphate + CDP

Compounds
- CTP (C00063, C9H16N3O14P3)
- CDP (C00112, C9H15N3O11P2)
- trans,trans-Farnesyl diphosphate (C00448, C15H28O7P2)
- trans,trans-Farnesyl phosphate (C20121, C15H27O4P)

Substrate-product pairs
- CTP / CDP (RC00002)
- trans,trans-Farnesyl diphosphate / trans,trans-Farnesyl phosphate (RC00002)

Pathways
- Terpenoid backbone biosynthesis (map00900)
- Biosynthesis of secondary metabolites (map01110)

Enzymes
- farnesyl phosphate kinase (EC 2.7.4.32)

Comment
- enzyme not yet characterized

Cross-references
- RHEA: 51687
